RXRalpha-RARalpha retinoic acid receptor complex
Organism: Mus musculus
Complex Portal accession: CPX-584
Also called: RXR-RAR complex; Nr1b1-Nr2b1 complex
Assembly: Heterodimer

Member of the nuclear receptor family of ligand-regulated transcription factor complexes controlling the expression of numerous genes with a role in cellular differentiation, proliferation and apoptosis. The 9-cis retinoic acid receptor (retinoid X receptor, RXR) is an important member of the nuclear receptor family because it forms heterodimers with many other receptors, including the all-trans retinoic acid receptor (RAR). RAR and RXR transduce the retinoid signal into a variety of genetic responses, and their functions underlie the essential role played by retinoids in the development and homeostasis of vertebrates. In the absence of RAR agonist, the RXR-RAR heterodimer recruits the corepressor proteins NCoR or SMRT and associated factors such as histone deacetylases or DNA-methyl transferases that may lead to an inactive condensed chromatin structure, preventing transcription. Rxra-Rara is a non-permissive receptor that cannot be activated by an RXR agonist but only by an agonist of the dominant partner receptor, Rara. Upon RAR agonist binding, corepressors are released, and coactivator complexes such as histone acetyltransferases or histone arginine methyltransferases are recruited to activate transcription. The RXR-RAR heterodimer binds more efficiently to retinoic acid response elements (RAREs), composed typically of two direct repeats of a core hexameric motif, PuG [G/T] TCA, than do either of the homodimeric forms of RXR or RAR.

Properties: All RXR heterodimers cooperatively bind response elements composed of two hexameric half-sites arranged in a direct repeat configuration with characteristic inter-half-site spacings of 1-5 base-pairs (known as DR1-DR5, respectively), giving the complex specificity for a 12-mer motif. DR motifs are asymmetric and can be read in one direction only. RXR-RAR complexes preferentially bind DR2 and DR5 but also associates with DR1 under specific conditions. RXR and partner NR first dimerize, then bind to the DNA which involves polar functional groups in the minor grooves of DNA, as well as a well-ordered hydration spine associating with the DNA structure. A minor groove compression at the protein-protein junction is also electrostatically favorable.

Gene Ontology: transcription regulator complex (GO:0005667); RNA polymerase II transcription factor complex (GO:0090575); DNA-binding transcription factor activity, RNA polymerase II-specific (GO:0000981); mRNA transcription from RNA polymerase II promoter (GO:0042789); retinoic acid-responsive element binding (GO:0044323); retinoic acid binding (GO:0001972)

Components:
- Rara (Retinoic acid receptor alpha, UniProt P11416), 1 copy
- Rxra (Retinoic acid receptor RXR-alpha, UniProt P28700), 1 copy

Ligands: 9-cis-retinoic acid (CHEBI:50648); all-trans-retinoic acid (CHEBI:15367)
Evidence: biological system reconstruction evidence based on orthology evidence used in manual assertion (ECO:0005544)
References: PMID 10882070